MRPS22 (Homo sapiens): relations recorded in Comparative Toxicogenomics Database
Pathway Commons computed the links between genes from records about chemicals. Many just mean that two genes share a chemical or a treatment in the cited papers.

MRPS22 has its expression controlled by INS [PMID 28628672].
MRPS22 has its state changed by AQP7 [PMID 11972053, 32406909]; AQP9 [PMID 11972053, 19341753, 32406909]; AS3MT [PMID 28537708, 32406909]; CTSL [PMID 23968587, 32406909]; GSTO1 [PMID 16930657, 32406909]; PNP [PMID 12928150, 19248796, 32406909]; SLCO1B1 [PMID 16479312, 32406909].
MRPS22 is affected by 3-isobutyl-1-methyl-7H-xanthine [PMID 28628672]; 4,4'-sulfonyldiphenol [PMID 28628672, 34186270]; 4-phenylbutyric acid [PMID 14583596]; Bisphenol B [PMID 34186270]; CGP 52608 [PMID 28238834]; Resveratrol [PMID 23557933]; T-2 toxin [PMID 31863870]; acrylamide [PMID 32763439]; aflatoxin B1 [PMID 27153756]; arsenite(3-) [PMID 32406909]; atrazine [PMID 22378314]; bisphenol A [PMID 34186270, 37567409]; bisphenol F [PMID 28628672]; carbamazepine [PMID 25979313]; cylindrospermopsin [PMID 24921660]; deoxynivalenol [PMID 31863870, 35307453]; dexamethasone [PMID 28628672]; dicrotophos [PMID 28302478]; indometacin [PMID 28628672]; ivermectin [PMID 32959892]; lipopolysaccharide [PMID 31059760]; microcystin RR [PMID 19111056]; paracetamol [PMID 31059760]; quercetin [PMID 15221776]; trichostatin A [PMID 28542535].
MRPS22 is affected by tunicamycin [PMID 22378314]; valproic acid [PMID 25979313].
MRPS22 is in a complex with G3BP1; RORA.